Protoheme biosynthesis in Helicobacter hepaticus (strain ATCC 51449 / 3B1)

Class: Porphyrin-containing compound metabolism

Sub-pathway: protoheme from protoporphyrin-IX
Step 1 of 1: Ferrochelatase, gene hemH (HH_0996), UniProt Q7VHH1, EC 4.98.1.1
  heme b + 2 H(+) = protoporphyrin IX + Fe(2+) [RHEA:22584]
  Location: Cytoplasm
  Evidence for the pathway: by sequence model
